MNXR205239: reaction in the MetaNetX namespace

Reaction: NADH + acetyl-CoA + diphosphate + gamma-9(10)-EpODE + AMP + H2O2 = (11S,12R)-epoxy-(5Z,8Z,14Z)-eicosatrienoate + ATP + CoA + O2 + NAD(+) + 2 H2O
Not balanced or not checked.
Compounds:
- NADH (MNXM10; chebi:57945), C21H27N7O14P2, charge -2, SMILES NC(=O)C1=CN([C@@H]2O[C@H](COP(=O)([O-])OP(=O)([O-])OC[C@H]3O[C@@H](N4C=NC5=C4N=CN=C5N)[C@H](O)[C@@H]3O)[C@@H](O)[C@H]2O)C=CC1
- acetyl-CoA (MNXM1104266; chebi:57288), C23H34N7O17P3S, charge -4, SMILES CC(=O)SCCNC(=O)CCNC(=O)[C@H](O)C(C)(C)COP(=O)([O-])OP(=O)([O-])OC[C@H]1O[C@@H](N2C=NC3=C2N=CN=C3N)[C@H](O)[C@@H]1OP(=O)([O-])[O-]
- diphosphate (MNXM11; chebi:33019), HO7P2, charge -3, SMILES [H]OP(=O)([O-])OP(=O)([O-])[O-]
- gamma-9(10)-EpODE (MNXM54285; chebi:165766), C18H30O3, charge 0, SMILES CCCCC/C=C\CC1OC1C/C=C\CCCCC(=O)O
- AMP (MNXM728294; chebi:456215), C10H12N5O7P, charge -2, SMILES NC1=NC=NC2=C1N=CN2[C@@H]1O[C@H](COP(=O)([O-])[O-])[C@@H](O)[C@H]1O
- H2O2 (MNXM732620; chebi:16240), H2O2, charge 0, SMILES [H]OO[H]
- (11S,12R)-epoxy-(5Z,8Z,14Z)-eicosatrienoate (MNXM163015; chebi:131969), C20H31O3, charge -1, SMILES CCCCC/C=C\C[C@H]1O[C@H]1C/C=C\C/C=C\CCCC(=O)[O-]
- ATP (MNXM3; chebi:30616), C10H12N5O13P3, charge -4, SMILES NC1=NC=NC2=C1N=CN2[C@@H]1O[C@H](COP(=O)([O-])OP(=O)([O-])OP(=O)([O-])[O-])[C@@H](O)[C@H]1O
- CoA (MNXM727276; chebi:57287), C21H32N7O16P3S, charge -4, SMILES CC(C)(COP(=O)([O-])OP(=O)([O-])OC[C@H]1O[C@@H](N2C=NC3=C2N=CN=C3N)[C@H](O)[C@@H]1OP(=O)([O-])[O-])[C@@H](O)C(=O)NCCC(=O)NCCS
- O2 (MNXM735438; chebi:15379), O2, charge 0, SMILES O=O
- NAD(+) (MNXM8; chebi:57540), C21H26N7O14P2, charge -1, SMILES NC(=O)C1=CC=C[N+]([C@@H]2O[C@H](COP(=O)([O-])OP(=O)([O-])OC[C@H]3O[C@@H](N4C=NC5=C4N=CN=C5N)[C@H](O)[C@@H]3O)[C@@H](O)[C@H]2O)=C1
- H2O (WATER; mnx:WATER), H2O, charge 0, SMILES [H]O[H]

The same reaction in each source database:
- VMH HMR_1065: 2 Water + O2 + 2 h + ATP + Nicotinamide adenine dinucleotide + Coenzyme A + 11,12-EET => Hydrogen peroxide + Nicotinamide adenine dinucleotide - reduced + Acetyl-CoA + AMP + Diphosphate + 9,10-Epoxy-12Z-Octadecenoic Acid
